A human gene variant entry

[Variations]
  mutations; OmimVar: 147450

[Networks]
  Amyotrophic lateral sclerosis (nt06464)
  Pathways of neurodegeneration (nt06466)
  Unfolded protein response (nt06534)

[Diseases]
  Amyotrophic lateral sclerosis (ALS) (H00058)

[Drugs that target it]
  Tofersen: D11811<JP/US>

Name of this variant: SOD1 mutation
KEGG variant 6647v1, Homo sapiens
Type: 
Gene: SOD1  superoxide dismutase [Cu-Zn]

[References]
  Nguyen HP et al. ALS Genes in the Genomic Era and their Implications for FTD. Trends Genet 34:404-423 (2018) doi:10.1016/j.tig.2018.03.001
  Khalil B and Lievens JC. Mitochondrial quality control in amyotrophic lateral sclerosis: towards a common pathway? Neural Regen Res 12:1052-1061 (2017) doi:10.4103/1673-5374.211179
